OptFlux repository model iCyc792: Carbon fixation pathways in prokaryotes
Organism: an organism that the file does not name
1 reaction and 2 genes.
The model file names no subsystems; reactions are grouped by the subsystem or pathway that their identifiers have in BiGG, VMH, KEGG or MetaCyc, so a group may be only a fragment of its pathway.

1. Succinate:(acceptor) oxidoreductase (rxn00288), EC 1.3.99.1
   FAD + Succinate → FADH2 + Fumarate  (cytosol)
   Genes: PCC7424_5330 and PCC7424_1687

Genes: PCC7424_5330, PCC7424_1687